Curated chemical-gene interactions, Comparative Toxicogenomics Database
Organism: Chironomus dilutus

The compound results in decreased expression of mRNA:
- CAT, GPX1 (PMID 24096237)

The compound results in increased expression of mRNA:
- ERR, USP (PMID 24096237)

Effects on cell and tissue processes:
- the compound results in decreased cell population proliferation (PMID 24096237)
- the compound results in increased membrane lipid catabolic process (PMID 24096237)

Compound: Water Pollutants, Chemical (MeSH D014874)
